A compound

## Properties
Formula: C13H20N2O2
Exact mass: 236.1525
Mol weight: 236.31

This compound is Procaine.
KEGG compound C07375

## Comment
Same as: D08422

## Cross-references
CAS: 59-46-1
PubChem: 9579
ChEBI: 8430
J-GLOBAL: J4.603E
